Pathway figure: Could termites be hiding a goldmine of obscure yet promising yeasts for energy crisis solutions based on aromatic wastes? A critical state-of-the-art review
Paper: Could termites be hiding a goldmine of obscure yet promising yeasts for energy crisis solutions based on aromatic wastes? A critical state-of-the-art review. Sameh S. Ali, et al. Biotechnol Biofuels Bioprod. 2022;15:35. PMC8981686, F26

Caption: The proposed metabolic pathway for aromatics conversion into biodiesel by oleaginous yeast.Adapted from Ref. []
